Organism: Rattus norvegicus

Receptors in cell-cell communication lists:
- Gpc1 (Glypican-1): listed by ConnectomeDB2025; inferred from the human pair; PMID 23911103
- Gpc3 (Glypican-3): listed by ConnectomeDB2025; inferred from the human pair; PMID 23911103
- Gpc4: listed by ConnectomeDB2025; inferred from the human pair; PMID 23911103
- Gpc5: listed by ConnectomeDB2025; inferred from the human pair; PMID 23911103
- Gpc6: listed by ConnectomeDB2025; inferred from the human pair; PMID 23911103
- Nrxn1 (Neurexin-1): listed by ConnectomeDB2025; inferred from the human pair; PMID 23911103
- Ptprs (Receptor-type tyrosine-protein phosphatase S): listed by ConnectomeDB2025; PMID 25624497

Ligand: Lrrtm4
Protein name: Leucine-rich repeat transmembrane neuronal protein 4